archaetidylserine and archaetidylethanolamine biosynthesis (MetaCyc pathway; reactions matched in BKMS-react)

1. CDP-2,3-bis-(O-geranylgeranyl)-sn-glycerol + L-serine = CMP + 2,3-bis-(O-geranylgeranyl)-sn-glycero-1-phospho-L-serine
   enzyme: archaetidylserine synthase (EC 2.7.8.38)
   note: natural substrates
   ids: MetaCyc RXN-9996; BRENDA BR50441,BS420455
2. CDP-2,3-bis-(O-phytanyl)-sn-glycerol + L-serine = CMP + 2,3-bis-(O-phytanyl)-sn-glycero-1-phospho-L-serine
   enzyme: archaetidylserine synthase (EC 2.7.8.38)
   note: natural substrates
   ids: MetaCyc RXN-14405; BRENDA BR50560,BS420463
3. 2,3-bis-(O-phytanyl)-sn-glycerol 1-phosphate + 8 NADP+ = 2,3-bis-(O-geranylgeranyl)-sn-glycerol 1-phosphate + 8 NADPH + 8 H+
   enzyme: 2,3-bis-O-geranylgeranyl-sn-glycerol 1-phosphate reductase [NAD(P)H] (EC 1.3.1.101)
   note: natural substrates
   ids: MetaCyc RXN-14398; BRENDA BR50484
4. 2,3-bis-(O-phytanyl)-sn-glycerol 1-phosphate + 8 NAD+ = 2,3-bis-(O-geranylgeranyl)-sn-glycerol 1-phosphate + 8 NADH + 8 H+
   enzyme: 2,3-bis-O-geranylgeranyl-sn-glycerol 1-phosphate reductase [NAD(P)H] (EC 1.3.1.101)
   note: natural substrates
   ids: MetaCyc RXN-14398_WOP; BRENDA BR50484_WOP
5. H+ + 2,3-bis-O-geranylgeranyl-sn-glycero-1-phosphoserine = 2,3-bis-O-geranylgeranyl-sn-glycero-1-phosphoethanolamine + CO2
   enzyme: no enzyme assigned
   note: natural substrates
   ids: MetaCyc RXN-10935
6. 2,3-bis-O-phytanyl-sn-glycero-1-phosphoserine + H+ = 2,3-bis-O-phytanyl-sn-glycero-1-phosphoethanolamine + CO2
   enzyme: no enzyme assigned
   note: natural substrates
   ids: MetaCyc RXN-14406
Gene names in square brackets are Swiss-Prot proteins with that EC number.